# Cytochrome P450 11B2, mitochondrial (gene CYP11B2, UniProt P19099, HMDBP05268, locus 8q21-q22); also called ALDOS, Aldosterone synthase, Aldosterone-synthesizing enzyme, CYPXIB2, Cytochrome P-450Aldo, Cytochrome P-450C18, Steroid 18-hydroxylase

Organism: Homo sapiens
EC: 1.14.15.5, 1.14.15.4
Location: Mitochondrion membrane
General function: Involved in monooxygenase activity
Specific function: Preferentially catalyzes the conversion of 11-deoxycorticosterone to aldosterone via corticosterone and 18-hydroxycorticosterone.
Domains: p450 (PF00067)

## Reactions
A steroid + reduced adrenal ferredoxin + Oxygen = an 11-beta-hydroxysteroid + oxidized adrenal ferredoxin + Water (experimental data)
Corticosterone + reduced adrenal ferredoxin + Oxygen = 18-Hydroxycorticosterone + oxidized adrenal ferredoxin + Water (experimental data)
Progesterone + Reduced ferredoxin + Oxygen = 11beta-Hydroxyprogesterone + Oxidized ferredoxin + Water (experimental data; R02218)
Reduced adrenal ferredoxin + Androstenedione + Oxygen = 11b-Hydroxyandrost-4-ene-3,17-dione + Oxidized adrenal ferredoxin + Water (experimental data; R02725)
Cortexolone + Reduced ferredoxin + Oxygen = Cortisol + Oxidized ferredoxin + Water (experimental data; R02843)
Corticosterone + Reduced adrenal ferredoxin + Oxygen = 18-Hydroxycorticosterone + Oxidized adrenal ferredoxin + Water (experimental data; R03262)
18-Hydroxycorticosterone + Reduced adrenal ferredoxin + Oxygen = Aldosterone + Oxidized adrenal ferredoxin + Water (experimental data; R03263)
17-Hydroxyprogesterone + Reduced ferredoxin + Oxygen = 21-Deoxycortisol + Oxidized ferredoxin + Water (experimental data; R03329)
Deoxycorticosterone + Reduced ferredoxin + Oxygen = Corticosterone + Oxidized ferredoxin + Water (experimental data; R03851)
17alpha,21-Dihydroxypregnenolone + Reduced ferredoxin + Oxygen = 11b,17a,21-Trihydroxypreg-nenolone + Oxidized ferredoxin + Water (experimental data; R04850)

## Associated metabolites
Etomidate (PMID 19934256); Eplerenone (PMID 19934256); Cortisol (PMID 19934256); Metyrapone (PMID 17646925, 9231789); Metoclopramide (PMID 19934256); Oxygen; Water; Corticosterone; 18-Hydroxycorticosterone; Progesterone; 11beta-Hydroxyprogesterone; Androstenedione; 11b-Hydroxyandrost-4-ene-3,17-dione; Cortexolone; Aldosterone; 17-Hydroxyprogesterone; 21-Deoxycortisol; Deoxycorticosterone; 17alpha,21-Dihydroxypregnenolone; 11b,17a,21-Trihydroxypreg-nenolone

## Pathways
11-beta-hydroxylase deficiency (CYP11B1) (SMP00575); 17-alpha-hydroxylase deficiency (CYP17) (SMP00566); 21-hydroxylase deficiency (CYP21) (SMP00576); 3-Beta-Hydroxysteroid Dehydrogenase Deficiency (SMP00718); Adrenal Hyperplasia Type 3 or Congenital Adrenal Hyperplasia due to 21-hydroxylase Deficiency (SMP00373); Adrenal Hyperplasia Type 5 or Congenital Adrenal Hyperplasia due to 17 Alpha-hydroxylase Deficiency (SMP00372); Apparent mineralocorticoid excess syndrome (SMP00717); Congenital Lipoid Adrenal Hyperplasia (CLAH) or Lipoid CAH (SMP00371); Corticosterone methyl oxidase I deficiency (CMO I) (SMP00577); Corticosterone methyl oxidase II deficiency - CMO II (SMP00578); Steroid hormone biosynthesis (map00140); Steroidogenesis (SMP00130)

## Gene Ontology
Biological process: xenobiotic metabolic process; cellular response to hormone stimulus; potassium ion homeostasis; aldosterone biosynthetic process; cellular response to potassium ion; cortisol biosynthetic process; regulation of blood volume by renal aldosterone; renal water homeostasis; sodium ion homeostasis
Cellular component: mitochondrial inner membrane
Component: mitochondrion; intracellular membrane-bounded organelle; membrane-bounded organelle; organelle
Function: cation binding; transition metal ion binding; oxidoreductase activity; ion binding; electron carrier activity; iron ion binding; catalytic activity; binding; monooxygenase activity; heme binding; metal ion binding
Molecular function: electron carrier activity; iron ion binding; heme binding; steroid 11-beta-monooxygenase activity; corticosterone 18-monooxygenase activity
Process: oxidation reduction; metabolic process

## References
PMID 10391209, PMID 10391210, PMID 2592361, PMID 2256920, PMID 1594605, PMID 1346492, PMID 8439335, PMID 9177280, PMID 9625333, PMID 9814506, PMID 9931115, PMID 11238478, PMID 12788848